Pathway figure: Lysine biosynthetic pathway
Paper: Regulation of Amino Acid, Nucleotide, and Phosphate Metabolism in Saccharomyces cerevisiae. Per O. Ljungdahl, et al. Genetics. 2012 Mar;190(3):885-929. PMC3296254, F7
Possible Homo sapiens genes, matched automatically to the figure's text: MKS1, IDH1, IDH2

Caption: Lysine biosynthetic pathway. LYS gene expression is controlled in response to the levels of α-AAS. This pathway intermediate binds and activates the pathway-specific transcription factor Lys14. As a consequence of a pathway intermediate controlling Lys14, conditions that increase or decrease the flux through the pathway, positively or negatively, affect LYS gene expression, respectively. The pathway is stimulated by the precursor α-ketoglutarate and consistently activated in cells lacking MKS1. Conversely, due to feedback inhibition of the first step of the pathway (catalyzed by either Lys20 or Lys21), excess lysine reduces the production of α-AAS and causes apparent repression of the LYS genes. LYS14 is subject to GAAC regulation, which suggests that derepression of all eight LYS genes under amino acid starvation conditions is mediated through Gcn4-induced LYS14 expression ().
